Organism: Schizosaccharomyces pombe 972h-

Components:
1. magnesium(2+) (CHEBI:18420)
2. mus81 (Crossover junction endonuclease mus81, UniProt P87231)
3. eme1 (Crossover junction endonuclease eme1, UniProt Q9C103)

EC: 3.1.22, 3.1.21.10
Evidence: physical interaction evidence used in manual assertion (ECO:0000353); intact:EBI-7326769
References: PMID 17363897

Complex: MUS81-EME1 structure-specific endonuclease complex
Complex Portal accession: CPX-26589
Also called: MUS81-MMS4 endonuclease complex; Mms4-Mus81 endonuclease complex; Deoxyribonuclease complex MUS81-MMS4; Holliday junction resolvase complex

Structure-specific endonuclease that plays an important role in rescuing stalled replication forks and resolving the mitotic recombination intermediates. Has a substrate preference for branched DNA structures with a 5' end at the branch nick with cleavage probably occurring approximately half a helical turn upstream of the free 5-prime end. Resolves the four-way Holliday junction (HJ) in which the two recombining DNAs are covalently-linked junctions in crossover formation during meiotic recombination.

Gene Ontology: Holliday junction resolvase complex (GO:0048476); reciprocal meiotic recombinati (GO:0007131); crossover junction endodeoxyri (GO:0008821); endodeoxyribonuclease activity (GO:0004520); nuclear replication fork (GO:0043596)